bacteriophage N4 adsorption protein B
KEGG ortholog K11740
Symbol: nfrB

Genes in model organisms:
* Escherichia coli K-12 MG1655: nfrB
